VBP1 (von Hippel-Lindau binding protein 1)
Signalling relations curated in SPIKE. Organism: Homo sapiens.

Interacts with: MAP3K3 (Y2H) [PMID 14743216, 17145710]